Regulon: BirA regulon
Organism: Pelodictyon phaeoclathratiforme BU-1
Source: RegPrecise 3
Regulator type: Transcription factor
Regulation mode: repressor
Size: 8 genes in 1 operons
Method: comparative genomics reconstruction; positions are relative to the first gene's start codon
Biological process: Biotin biosynthesis
Effector: Biotin
Regulator family: BirA
Regulator locus tag: Ppha_2840
Regulog: BirA - Chlorobiales

Regulated operons:
Operon birA-bioB-bioF-bioG-bioC-bioD-bioA-lcfA
  Site: TTGTAAAC-(16)-GTTCACAT at -68 (score 8)
  birA (Ppha_2840): Biotin-protein ligase (EC 6.3.4.15) / Biotin operon repressor
  bioB (Ppha_2839): Biotin synthase (EC 2.8.1.6)
  bioF (Ppha_2838): 8-amino-7-oxononanoate synthase (EC 2.3.1.47)
  bioG (Ppha_2837): Biotin synthesis protein bioG
  bioC (Ppha_2836): Biotin synthesis protein bioC
  bioD (Ppha_2835): Dethiobiotin synthetase (EC 6.3.3.3)
  bioA (Ppha_2834): Adenosylmethionine-8-amino-7-oxononanoate aminotransferase (EC 2.6.1.62)
  lcfA (Ppha_2833): Long-chain-fatty-acid--CoA ligase (EC 6.2.1.3)
